Curated chemical-gene interactions, Comparative Toxicogenomics Database
Organism: Homo sapiens

The compound results in decreased activity of protein:
- CNR2 (PMID 29410032)

Interactions in context:
- [the compound results in decreased activity of CNR2 protein] inhibits the reaction [XLR-11 results in increased activity of CASP3 protein] (PMID 29410032)
- [the compound results in decreased activity of CNR2 protein] which results in increased activity of CASP3 protein (PMID 29410032)

Effects on cell and tissue processes:
- [the compound results in decreased activity of CNR2 protein] inhibits the reaction [XLR-11 results in increased apoptotic chromosome condensation], in Kidney Tubules, Proximal, Cell Line (PMID 29410032)
- [the compound results in decreased activity of CNR2 protein] which results in increased positive regulation of ATP biosynthetic process, in Kidney Tubules, Proximal, Cell Line (PMID 29410032)
- [the compound results in decreased activity of CNR2 protein] inhibits the reaction [XLR-11 results in increased positive regulation of mitochondrial membrane potential], in Kidney Tubules, Proximal, Cell Line (PMID 29410032)
- [the compound results in decreased activity of CNR2 protein] which results in increased positive regulation of mitochondrial membrane potential, in Kidney Tubules, Proximal, Cell Line (PMID 29410032)

Compound: Cannabinoid Receptor Antagonists (MeSH D063387)
